MNXR172219: penicillopepsin

Reaction: p-Nitrophenylalanyl-Ala-Ala-amide + N-acetyl-L-lysine = N-Acetyl-Lys-p-nitrophenylalanyl-Ala-Ala-amide + H2O
Not balanced or not checked.
Compounds:
- p-Nitrophenylalanyl-Ala-Ala-amide (MNXM1099701; sabiorkM:30142)
- N-acetyl-L-lysine (MNXM587476; chebi:61512), C8H16N2O3, charge 0, SMILES CC(=O)N[C@@H](CCCC[NH3+])C(=O)[O-]
- N-Acetyl-Lys-p-nitrophenylalanyl-Ala-Ala-amide (MNXM1099702; sabiorkM:30143)
- H2O (WATER; mnx:WATER), H2O, charge 0, SMILES [H]O[H]
EC numbers: 3.4.23.20 (penicillopepsin)

The same reaction in each source database:
- SABIO-RK 14333: H2O + N-Acetyl-Lys-p-nitrophenylalanyl-Ala-Ala-amide = N-Acetyl-L-lysine + p-Nitrophenylalanyl-Ala-Ala-amide
